# Mequinol Drug Metabolism Action Pathway (SMP0144516, PW146184)

Organism: Homo sapiens
Category: Metabolite Pathway / Drug Action

## Compounds and other labels in the diagram
Mequinol